# reductase LndZ4/LanZ4
KEGG ortholog K15932
Symbol: lndZ4, lanZ4

## Reactions catalysed
Landomycin H <=> 8-D-Olivosyl-landomycin (R09357)

## Pathways
Biosynthesis of type II polyketide products (map01057)
Biosynthesis of secondary metabolites (map01110)

## Cross-references
COG: COG0431

## References
Ostash B et al. Generation of new landomycins by combinatorial biosynthetic manipulation of the LndGT4 gene of the landomycin E cluster in S. globisporus. Chem Biol 11:547-55 (2004) doi:10.1016/j.chembiol.2004.03.011
Westrich L et al. Cloning and characterization of a gene cluster from Streptomyces cyanogenus S136 probably involved in landomycin biosynthesis. FEMS Microbiol Lett 170:381-7 (1999) PMID:9933932
